Pathway figure: Hypothetical scheme furtherly illustrates the mechanism of which polydatin improves osteogenic differentiation of hBMSCs via stimulating the expression of TAZ in the BMP2-Wnt/Beta-catenin pathway
Paper: Polydatin improves osteogenic differentiation of human bone mesenchymal stem cells by stimulating TAZ expression via BMP2-Wnt/β-catenin signaling pathway. Ying-Shan Shen, et al. Stem Cell Res Ther. 2020;11:204. PMC7251742, Fig. 9
Candidate Homo sapiens genes, from OCR of the figure and alias matching: BMP2, DKK1, CTNNB1, APC, RUNX2

Caption: Hypothetical scheme furtherly illustrates the mechanism of which polydatin improves osteogenic differentiation of hBMSCs via stimulating the expression of TAZ in the BMP2-Wnt/β-catenin pathway. And the interaction between Wnt-TAZ-RUNX2 can significantly stimulate the osteogenic differentiation
